Dolichyl N-acetyl-alpha-D-glucosaminyl phosphate (cpd12587) in ModelSEED biochemistry

formula C33H57NO9P, charge -1, mass 642.0

KEGG C04678; MetaCyc CPD-167

Formed in:
- UDP-N-acetylglucosamine + Dolichyl phosphate <=> UDP + Dolichyl N-acetyl-alpha-D-glucosaminyl phosphate (rxn05917, EC 2.4.1.153)
- UDP-N-acetylglucosamine + H+ + DOLICHOLP <=> UDP + Dolichyl N-acetyl-alpha-D-glucosaminyl phosphate (rxn17532, EC 2.4.1.153)